Pathway figure: Therapeutic target sites in the TGFB/BMP signaling pathway
Paper: TGF-β Pathway in Salivary Gland Fibrosis. Xianglan Zhang, et al. Int J Mol Sci. 2020 Dec;21(23):9138. PMC7730716, F2
Automatic matches of the figure's words to Homo sapiens gene names (unchecked): LAP, SMAD5, SMAD1, SMAD2, SMAD3, SMAD4
Automatic matches of the figure's words to Mus musculus gene names (unchecked): Smad5, Smad1, Smad2, Smad3, Smad4

Caption: Potential therapeutic target sites in the TGF-β/BMP signaling pathway. (Orange and yellow circles/arrows, TGF-β ligands/signaling and BMP ligands/signaling, respectively). Abbreviations: TGF-β, transforming growth factor beta; BMP, bone morphogenetic protein; P, phosphorylation; I-SMAD, inhibitory SMAD; LAP, latency-associated proteins; LTBP, latent TGF-β binding protein; ECM, extracellular matrix; SLC, small latent complex; LLC, large latent complex.
